A KEGG ortholog group

Reactions catalysed:
Cathasterone + Oxygen + Reduced acceptor <=> Teasterone + H2O + Acceptor (R07431)
6-Deoxocathasterone + Oxygen <=> 6-Deoxoteasterone + H2O (R07448)
22alpha-Hydroxy-campesterol + [Reduced NADPH---hemoprotein reductase] + Oxygen <=> (22R,23R)-22,23-Dihydroxycampesterol + [Oxidized NADPH---hemoprotein reductase] + H2O (R07786)
(22S)-22-Hydroxycampest-4-en-3-one + [Reduced NADPH---hemoprotein reductase] + Oxygen <=> (22R,23R)-22,23-Dihydroxy-campest-4-en-3-one + [Oxidized NADPH---hemoprotein reductase] + H2O (R07787)
22alpha-Hydroxy-5alpha-campestan-3-one + [Reduced NADPH---hemoprotein reductase] + Oxygen <=> 3-Dehydro-6-deoxoteasterone + [Oxidized NADPH---hemoprotein reductase] + H2O (R07791)
3-epi-6-Deoxocathasterone + [Reduced NADPH---hemoprotein reductase] + Oxygen <=> 6-Deoxotyphasterol + [Oxidized NADPH---hemoprotein reductase] + H2O (R07792)

Pathways:
Brassinosteroid biosynthesis (map00905)
Metabolic pathways (map01100)
Biosynthesis of secondary metabolites (map01110)

Modules:
Castasterone biosynthesis, plants, campesterol => castasterone (M00371)

Functional classification:
KEGG Orthology (KO) > Brite Hierarchies > Protein families: metabolism > Cytochrome P450
Enzymes > 1. Oxidoreductases > 1.14  Acting on paired donors, with incorporation or reduction of molecular oxygen > 1.14.14  With reduced flavin or flavoprotein as one donor, and incorporation of one atom of oxygen into the other donor > 1.14.14.147  22alpha-hydroxysteroid 23-monooxygenase
Cytochrome P450 > Cytochrome P450, plant type > CYP90 family

This ortholog is 3-epi-6-deoxocathasterone 23-monooxygenase.
KEGG ortholog K12637
Symbol: CYP90C1, ROT3
EC: 1.14.14.147

Genes in model organisms:
Arabidopsis thaliana (thale cress): ROT3

References:
Ohnishi T et al. C-23 hydroxylation by Arabidopsis CYP90C1 and CYP90D1 reveals a novel shortcut in brassinosteroid biosynthesis. Plant Cell 18:3275-88 (2006) doi:10.1105/tpc.106.045443
